Filgrastim (USP/INN)
KEGG drug D03235
Also called: Filgrastim (genetical recombination) (JP18); Filgrastim (genetical recombination) [Filgrastim biosimilar 1] (JAN); Tbo-filgrastim; Filgrastim (genetical recombination) [Filgrastim biosimilar 2] (JAN); Filgrastim (genetical recombination) [Filgrastim biosimilar 3] (JAN); Filgrastim-sndz; Filgrastim-aafi; Filgrastim-txid; Neupogen (TN); Nivestym (TN); Grastofil (TN); Zarxio (TN)

Properties:
Formula: C845H1339N223O243S9
Exact mass: 18786.6761
Mol weight: 18798.63
Type: Peptide
Sequence: MTPLGPASSL PQSFLLKCLE QVRKIQGDGA ALQEKLCATY KLCHPEELVL LGHSLGIPWA PLSSCPSQAL QLAGCLSQLH SGLFLYQGLL QALEGISPEL GPTLDTLQLD VADFATTIWQ QMEELGMAPA LQPTQGAMPA FASAFQRRAG GVLVASHLQS FLEVSYRVLR HLAQP (Disulfide bridge: 37-43, 65-75)

Efficacy:
Antineutropenic, Hematopoietic stimulant, Antineoplastic (enhancer), Granulocyte colony stimulating factor (G-CSF)

Diseases:
Neutropenia

Targets:
CSF3R (GCSFR, CD114)

Pathways of the targets:
Cytokine-cytokine receptor interaction (hsa04060)
PI3K-Akt signaling pathway (hsa04151)
JAK-STAT signaling pathway (hsa04630)
Hematopoietic cell lineage (hsa04640)
Pathways in cancer (hsa05200)

Class:
Immunological agent
DG01753  Colony stimulating factor
DG01781  Granulocyte colony stimulating factor (G-CSF)

Classification:
Anatomical Therapeutic Chemical (ATC) classification > L ANTINEOPLASTIC AND IMMUNOMODULATING AGENTS > L03 IMMUNOSTIMULANTS > L03A IMMUNOSTIMULANTS > L03AA Colony stimulating factors > L03AA02 Filgrastim
USP drug classification > Immunological Agents > Immunostimulants > Colony-stimulating Factors > Filgrastim
Therapeutic category of drugs in Japan > 3  Agents affecting metabolism > 33  Blood and body fluid agents > 339  Miscellaneous > 3399  Others
Drug groups > Immunological agent > DG01753  Colony stimulating factor > DG01781  Granulocyte colony stimulating factor (G-CSF)
Drug classes > Immunological agent > DG01753  Colony stimulating factor
Target-based classification of drugs > Signaling molecules and receptors > Cytokine receptors > CSF and other factor receptors > CSF3R (GCSFR, CD114)
Drugs listed in the Japanese Pharmacopoeia > Chemicals
New drug approvals in the USA [br08319.html] > New molecular entities and new therapeutic biological products
New drug approvals in Europe [br08329.html] > European public assessment reports (EPAR) authorised medicine
New drug approvals in the USA, Europe and Japan [br08328.html] > Approval dates by FDA, EMA and PMDA

Comment:
recombinant granulocyte colony stimulating factor (G-CSF)
Therapeutic category: 3399
ATC code: L03AA02
Product: D03235<JP/US>

Cross-references:
CAS: 121181-53-1
PubChem: 17397388
